GPR101
Organism: Homo sapiens
Protein name: Probable G protein-coupled receptor 101

Ligands in cell-cell communication lists:
CCL4L1 (C-C motif chemokine 4-like): listed by CellPhoneDB (via LIANA), LIANA consensus